Diagram of heme effect
Impact of heme on specific antibody production in mice: promotive, inhibitive or null outcome is determined by its concentration. Guofu Li, et al. Heliyon. 2017 May;3(5):e00303. PMC5435615, Fig. 5

Diagram of heme effect. →, promotion. —|, inhibition. ↑, rise. ↓, fall. ⇒, degradation or transformation. ⇢, transport or translocation. AP-1, activator protein 1. APCs, antigen-presenting cells. AQP, aquaporin. ASC, apoptosis-associated speck-like protein containing a CARD. ASK1, apoptosis signal-regulating kinase 1. CD, cluster of differentiation. ECSIT, evolutionarily conserved signaling intermediate in Toll pathway. IκB, inhibitor of NF-κB. IKK, IκB kinase. IL, interleukin. IRAK, interleukin-1 receptor-associated kinase. JNK, c-Jun N-terminal kinase. MAP2 K, mitogen-activated protein kinase kinase. MyD88, myeloid differentiation primary response gene 88. NEMO, NFκB essential modulator. NFκB, nuclear factor κ-light-chain-enhancer of activated B cells. NLRP3, NACHT, LRR and PYD domains-containing protein 3. NOX, NADPH oxidase. RIP-1, receptor-interacting serine/threonine-protein kinase 1. ROS, reactive oxygen species. SOD, superoxide dismutase. TAB, TAK1 binding protein. TAK1, TGFβ activated Kinase 1. TIRAP, toll-interleukin 1 receptor (TIR) domain containing adaptor protein. TNF, tumor necrosis factor. TRAM, toll-like receptor adaptor molecule. TRAF, TNF receptor-associated factor. TRL4, toll-like receptor 4. Trx, thioredoxin. TXNIP, Thioredoxin-interacting protein.

Possible Homo sapiens genes, matched automatically to the figure's text: TRAM2, TRAM1, MYD88, IRAK4, IRAK1, TRAF6, ECSIT, TRAF2, TAB2, TAB3, TAB1, MAP2K3, MAP7, MAP2K4, TXNIP, NLRP3, IL6, TNF, CD80, APCS, TIRAP, TLR4, TRAF3
